EMX2: pathway-derived functional interactions
Reactome functional interaction network. Organism: Homo sapiens.

EMX2 acts on and is inhibited (-) by [activation, inhibition] HOXA6.
EMX2 is acted on by [expression control] CTBP2, HOXA10, TCF12, ZNF263.
EMX2 is functionally linked, without direction, to [same reaction] GATA3, HOXB4, PAX2, PAX8.